# SULT2A1, sulfotransferase family, cytosolic, 2A, dehydroepiandrosterone (DHEA)-preferring, member 1 (Homo sapiens)

Lipid-related gene in the LIPID MAPS Proteome Database (LMP006693). Gene ID 6822. UniProt Q06520.

Synonyms: DHEA-ST; DHEAS; HST; ST2; ST2A1; ST2A3; STD; hSTa
Map Location: 19q13.3
EC Number: 2.8.2.-
Summary: This gene encodes a member of the sulfotransferase family. Sulfotransferases aid in the metabolism of drugs and endogenous compounds by converting these substances into more hydrophilic water-soluble sulfate conjugates that can be easily excreted. This protein catalyzes the sulfation of steroids and bile acids in the liver and adrenal glands, and may have a role in the inherited adrenal androgen excess in women with polycystic ovary syndrome. [provided by RefSeq, Mar 2010]
Similarity: Belongs to the sulfotransferase 1 family.
KEGG pathways: Bile secretion; Chemical carcinogenesis
GO function: sulfotransferase activity (IEA)
Domains: P-loop containing nucleoside triphosphate hydrolase; Sulfotransferase domain